RHEA:70067: steroid 22S-hydroxylase

Enzyme classification: EC 1.14.14.178, steroid 22S-hydroxylase
Equation: a C29-steroid + reduced [NADPH--hemoprotein reductase] + O2 = a (22S)-22-hydroxy C29-steroid + oxidized [NADPH--hemoprotein reductase] + H2O + H(+)
Left side:
- a C29-steroid [C29-steroid]: CHEBI:188923; formula C29H52, charge 0; SMILES CCC(CCC(C)C1CCC2C3CCC4CCCCC4(C)C3CCC12C)C(C)C
- reduced [NADPH--hemoprotein reductase]: GENERIC:11964; reactive part FMNH2 (CHEBI:57618)
- O2 [dioxygen]: CHEBI:15379; formula O2, charge 0; SMILES O=O
Right side:
- a (22S)-22-hydroxy C29-steroid [(22S)-22-hydroxy C29-steroid]: CHEBI:188924; formula C29H52O, charge 0; SMILES CCC(C[C@H](O)C(C)C1CCC2C3CCC4CCCCC4(C)C3CCC21C)C(C)C
- oxidized [NADPH--hemoprotein reductase]: GENERIC:11965; reactive part FMN (CHEBI:58210)
- H2O [water]: CHEBI:15377; formula H2O, charge 0; SMILES O
- H(+) [hydron]: CHEBI:15378; formula H, charge 1; SMILES [H+]
Reaction SMILES (left to right): CCC(CCC(C)C1CCC2C3CCC4CCCCC4(C)C3CCC12C)C(C)C.CC1=C(C)C=C2C(=C1)NC1=C(NC(=O)NC1=O)N2C[C@H](O)[C@H](O)[C@H](O)COP(=O)([O-])[O-].O=O>>CCC(C[C@H](O)C(C)C1CCC2C3CCC4CCCCC4(C)C3CCC21C)C(C)C.CC1=C(C)C=C2C(=C1)/N=C1/C(=O)[N-]C(=O)N=C1N2C[C@H](O)[C@H](O)[C@H](O)COP(=O)([O-])[O-].[H]O[H].[H+]
Status: approved, chemically balanced.
Gene Ontology function: GO:0160191 steroid 22S-hydroxylase activity
Cross-references: MetaCyc RXN-22827
General form of 1 reaction(s):
- sitosterol + reduced [NADPH--hemoprotein reductase] + O2 = (22S)-22-hydroxysitosterol + oxidized [NADPH--hemoprotein reductase] + H2O + H(+) (RHEA:70071)

Enzymes curated in Swiss-Prot (1 proteins, 1 organisms):
- Arabidopsis thaliana (Mouse-ear cress): CYP90B1, Steroid (22S)-hydroxylase (O64989; physiological direction left-to-right; experimental; PMID:16460510)

Literature: PMID:16460510
